Transcriptional regulatory protein RstA (rstA, b1608, UniProt P52108)

Organism: Escherichia coli K-12 MG1655
General function: transcription, DNA-templated
Specific function: Member of the two-component regulatory system RstB/RstA.

Gene Ontology
Function: cytoplasm; DNA binding; phosphorelay signal transduction system; regulation of transcription, DNA-templated; transcription, DNA-templated